Intracellular demand in Escherichia coli str. K-12 substr. MG1655
Subsystem of iJO1366, a genome-scale metabolic model of Escherichia coli str. K-12 substr. MG1655. It holds 6 reactions.

Boundary reactions, cytosol, leaves the system: P-Cresol; 5'-deoxyribose; Aminoacetaldehyde; S-Adenosyl-4-methylthio-2-oxobutanoate; (2R,4S)-2-methyl-2,3,3,4-tetrahydroxytetrahydrofuran; Oxamate.